Possible Homo sapiens genes, matched automatically to the figure's text: PRKAA2, PRKAA1, PRKAG1, PRKAB1, PRKAG3, PRKAG2, MTOR, PRKAB2, RPTOR

Caption: AICAR administration leads to activation of AMPK decreased tumor vessel density and decreased CD11b (macrophage) infiltration. Activated AMPK inhibits mTOR pathway, protein synthesis and cell growth. In addition, AICAR administration results in decreased levels of p21, which was recently found to inhibit apoptosis and promote cell proliferation. Overall signaling changes leads to loss of viability due to apoptosis, proliferation block and inhibition of tumor progression.
Paper: Aminoimidazole Carboxamide Ribonucleotide (AICAR) Inhibits the Growth of Retinoblastoma In Vivo by Decreasing Angiogenesis and Inducing Apoptosis. Sofia Theodoropoulou, et al. PLoS One. 2013;8(1):e52852. PMC3536763, Figure 6
Pathway figure: Aminoimidazole Carboxamide Ribonucleotide (AICAR) Inhibits the Growth of Retinoblastoma In Vivo by Decreasing Angiogenesis and Inducing Apoptosis
